MNXR173891: (+)-thujan-3-ol:NADP+ oxidoreductase

Reaction: H(+) + NADPH + (+)-thujan-3-one = NADP(+) + (+)-thujan-3-ol
Mass and charge balanced.
Compounds:
- H(+) (MNXM1; mnx:PROTON), H, charge 1, SMILES [H+]
- NADPH (MNXM738702; chebi:57783), C21H26N7O17P3, charge -4, SMILES NC(=O)C1=CN([C@@H]2O[C@H](COP(=O)([O-])OP(=O)([O-])OC[C@H]3O[C@@H](N4C=NC5=C4N=CN=C5N)[C@H](OP(=O)([O-])[O-])[C@@H]3O)[C@@H](O)[C@H]2O)C=CC1
- (+)-thujan-3-one (MNXM741734; metacycM:CPD-13996), C10H16O, charge 0, SMILES CC(C)[C@]12CC(=O)[C@@H](C)[C@@H]1C2
- NADP(+) (MNXM5; chebi:58349), C21H25N7O17P3, charge -3, SMILES NC(=O)C1=CC=C[N+]([C@@H]2O[C@H](COP(=O)([O-])OP(=O)([O-])OC[C@H]3O[C@@H](N4C=NC5=C4N=CN=C5N)[C@H](OP(=O)([O-])[O-])[C@@H]3O)[C@@H](O)[C@H]2O)=C1
- (+)-thujan-3-ol (MNXM733875; metacycM:CPD-13995), C10H18O, charge 0, SMILES CC(C)[C@]12C[C@H](O)[C@@H](C)[C@@H]1C2
EC numbers: 1.1.1.323 ((+)-thujan-3-ol dehydrogenase)

The same reaction in each source database:
- ModelSEED rxn16833 ((+)-thujan-3-ol:NADP+ oxidoreductase; (+)-thujan-3-ol dehydrogenase; R09987): NADP + (+)-Thujan-3-ol = NADPH + H+ + (+)-Thujan-3-one
